Glycerophospholipid Metabolism in Escherichia coli BL21(DE3) (part 1 of 2)
Subsystem of iECD_1391, a genome-scale metabolic model of Escherichia coli BL21(DE3). It holds 246 reactions and 24 genes.

1. Acyl-(acyl carrier protein):phosphate acyltransferase (C12:0) (ACPPAT120)
   Dodecanoyl-ACP (n-C12:0ACP) + H+ + Phosphate -> Acyl carrier protein + Dodecanoly-phosphate (n-C12:0)  (cytosol)
   Genes: acpP [ECD_01090] and plsX [ECD_01086]

2. Acyl-phosphate:glycerol-3-phosphate acyltransferase (C12:0) (APG3PAT120)
   Dodecanoly-phosphate (n-C12:0) + Glycerol 3-phosphate -> 1-dodecanoyl-sn-glycerol 3-phosphate + H+ + Phosphate  (cytosol)
   Genes: ygiH [ECD_02929]

3. 1-tetradecanoyl-sn-glycerol 3-phosphate O-acyltransferase (n-C12:0) (AGPAT120), EC 2.3.1.51
   1-dodecanoyl-sn-glycerol 3-phosphate + Dodecanoyl-ACP (n-C12:0ACP) -> Acyl carrier protein + 1,2-didodecanoyl-sn-glycerol 3-phosphate  (cytosol)
   Genes: plsC [ECD_02890]

4. CDP-diacylglycerol synthetase (n-C12:0) (DASYN120), EC 2.7.7.41
   CTP + H+ + 1,2-didodecanoyl-sn-glycerol 3-phosphate -> CDP-1,2-didodecanoylglycerol + Diphosphate  (cytosol)
   Genes: cdsA [ECD_00173]

5. CDP-Diacylglycerol pyrophostatase (n-C12:0) (CDAPPA120), EC 3.6.1.26
   CDP-1,2-didodecanoylglycerol + H2O -> CMP + 2 H+ + 1,2-didodecanoyl-sn-glycerol 3-phosphate  (cytosol)
   Genes: cdh [ECD_03803]

6. Phosphatidate phosphatase (n-C12:0) (PAPA120)
   H2O + 1,2-didodecanoyl-sn-glycerol 3-phosphate -> 1,2-Diacyl-sn-glycerol (didodecanoyl, n-C12:0) + Phosphate  (cytosol)
   Genes: pgpB [ECD_01255]

7. Diacylglycerol kinase (n-C12:0) (DAGK120)
   1,2-Diacyl-sn-glycerol (didodecanoyl, n-C12:0) + ATP -> ADP + H+ + 1,2-didodecanoyl-sn-glycerol 3-phosphate  (cytosol)
   Genes: dgkA [ECD_03914]

8. Phosphatidylglycerol synthase (n-C12:0) (PGSA120), EC 2.7.8.5
   CDP-1,2-didodecanoylglycerol + Glycerol 3-phosphate -> CMP + H+ + Phosphatidylglycerophosphate (didodecanoyl, n-C12:0)  (cytosol)
   Genes: pgsA [ECD_01877]

9. Phosphatidylglycerol phosphate phosphatase (n-C14:0) (PGPP120), EC 3.1.3.27
   H2O + Phosphatidylglycerophosphate (didodecanoyl, n-C12:0) -> Phosphatidylglycerol (didodecanoyl, n-C12:0) + Phosphate  (cytosol)
   Genes: pgpB [ECD_01255] or pgpA [ECD_00366]

10. Lysophospholipase L2 (acyltransferase, 2-acyl-glycerophosphoethanolamine, n-C12:0) (LPLIPAL2ATE120)
   2-Acyl-sn-glycero-3-phosphoethanolamine (n-C12:0) + Phosphatidylglycerol (didodecanoyl, n-C12:0) -> Acyl phosphatidylglycerol (n-C12:0) + Sn-Glycero-3-phosphoethanolamine  (cytosol)
   Genes: pldB [ECD_03704]

11. Glycerophosphodiester phosphodiesterase (Glycerophosphoethanolamine) (GPDDA2), EC 3.1.4.46, 3.1.4.2
   Sn-Glycero-3-phosphoethanolamine + H2O -> Ethanolamine + Glycerol 3-phosphate + H+  (cytosol)
   Genes: ugpQ [ECD_03298]

12. Acyl-phosphate:glycerol-3-phosphate acyltransferase (C14:0) (APG3PAT140)
   Glycerol 3-phosphate + Tetradecanoyl-phosphate (n-C14:0) -> 1-tetradecanoyl-sn-glycerol 3-phosphate + H+ + Phosphate  (cytosol)
   Genes: ygiH [ECD_02929]

13. 1-tetradecanoyl-sn-glycerol 3-phosphate O-acyltransferase (n-C14:0) (AGPAT140), EC 2.3.1.51
   1-tetradecanoyl-sn-glycerol 3-phosphate + Myristoyl-ACP (n-C14:0ACP) -> Acyl carrier protein + 1,2-ditetradecanoyl-sn-glycerol 3-phosphate  (cytosol)
   Genes: plsC [ECD_02890]

14. CDP-diacylglycerol synthetase (n-C14:0) (DASYN140), EC 2.7.7.41
   CTP + H+ + 1,2-ditetradecanoyl-sn-glycerol 3-phosphate -> CDP-1,2-ditetradecanoylglycerol + Diphosphate  (cytosol)
   Genes: cdsA [ECD_00173]

15. CDP-Diacylglycerol pyrophostatase (n-C14:0) (CDAPPA140), EC 3.6.1.26
   CDP-1,2-ditetradecanoylglycerol + H2O -> CMP + 2 H+ + 1,2-ditetradecanoyl-sn-glycerol 3-phosphate  (cytosol)
   Genes: cdh [ECD_03803]

16. Phosphatidate phosphatase (n-C14:0) (PAPA140)
   H2O + 1,2-ditetradecanoyl-sn-glycerol 3-phosphate -> 1,2-Diacyl-sn-glycerol (ditetradecanoyl, n-C14:0) + Phosphate  (cytosol)
   Genes: pgpB [ECD_01255]

17. Diacylglycerol kinase (n-C14:0) (DAGK140)
   1,2-Diacyl-sn-glycerol (ditetradecanoyl, n-C14:0) + ATP -> ADP + H+ + 1,2-ditetradecanoyl-sn-glycerol 3-phosphate  (cytosol)
   Genes: dgkA [ECD_03914]

18. Phosphatidylglycerol synthase (n-C14:0) (PGSA140)
   CDP-1,2-ditetradecanoylglycerol + Glycerol 3-phosphate -> CMP + H+ + Phosphatidylglycerophosphate (ditetradecanoyl, n-C14:0)  (cytosol)
   Genes: pgsA [ECD_01877]

19. Phosphatidylglycerol phosphate phosphatase (n-C14:0) (PGPP140)
   H2O + Phosphatidylglycerophosphate (ditetradecanoyl, n-C14:0) -> Phosphatidylglycerol (ditetradecanoyl, n-C14:0) + Phosphate  (cytosol)
   Genes: pgpB [ECD_01255] or pgpA [ECD_00366]

20. Lysophospholipase L2 (acyltransferase, 2-acyl-glycerophosphoethanolamine, n-C14:0) (LPLIPAL2ATE140)
   2-Acyl-sn-glycero-3-phosphoethanolamine (n-C14:0) + Phosphatidylglycerol (ditetradecanoyl, n-C14:0) -> Acyl phosphatidylglycerol (n-C14:0) + Sn-Glycero-3-phosphoethanolamine  (cytosol)
   Genes: pldB [ECD_03704]

21. Lysophospholipase L2 (acyltransferase, 2-acyl-glycerophosphoglycerol, n-C14:0) (LPLIPAL2ATG140)
   2-Acyl-sn-glycero-3-phosphoglycerol (n-C14:0) + Phosphatidylglycerol (ditetradecanoyl, n-C14:0) -> Acyl phosphatidylglycerol (n-C14:0) + Glycerophosphoglycerol  (cytosol)
   Genes: pldB [ECD_03704]

22. Glycerophosphodiester phosphodiesterase (Glycerophosphoglycerol) (GPDDA4), EC 3.1.4.46
   Glycerophosphoglycerol + H2O -> Glycerol 3-phosphate + Glycerol + H+  (cytosol)
   Genes: ugpQ [ECD_03298]

23. Acyl-phosphate:glycerol-3-phosphate acyltransferase (C14:1) (APG3PAT141)
   Glycerol 3-phosphate + Tetradecanoyl-phosphate (n-C14:1) -> 1-tetradec-7-enoyl-sn-glycerol 3-phosphate + H+ + Phosphate  (cytosol)
   Genes: ygiH [ECD_02929]

24. 1-tetradec-7-enoyl-sn-glycerol 3-phosphate O-acyltransferase (n-C14:1) (AGPAT141), EC 2.3.1.51
   1-tetradec-7-enoyl-sn-glycerol 3-phosphate + Cis-tetradec-7-enoyl-[acyl-carrier protein] (n-C14:1) -> Acyl carrier protein + 1,2-ditetradec-7-enoyl-sn-glycerol 3-phosphate  (cytosol)
   Genes: plsC [ECD_02890]

25. CDP-diacylglycerol synthetase (n-C14:1) (DASYN141), EC 2.7.7.41
   CTP + H+ + 1,2-ditetradec-7-enoyl-sn-glycerol 3-phosphate -> CDP-1,2-ditetradec-7-enoylglycerol + Diphosphate  (cytosol)
   Genes: cdsA [ECD_00173]

26. CDP-Diacylglycerol pyrophostatase (n-C14:1) (CDAPPA141), EC 3.6.1.26
   CDP-1,2-ditetradec-7-enoylglycerol + H2O -> CMP + 2 H+ + 1,2-ditetradec-7-enoyl-sn-glycerol 3-phosphate  (cytosol)
   Genes: cdh [ECD_03803]

27. Phosphatidate phosphatase (n-C14:1) (PAPA141)
   H2O + 1,2-ditetradec-7-enoyl-sn-glycerol 3-phosphate -> 1,2-Diacyl-sn-glycerol (ditetradec-7-enoyl, n-C14:1) + Phosphate  (cytosol)
   Genes: pgpB [ECD_01255]

28. Diacylglycerol kinase (n-C14:1) (DAGK141)
   1,2-Diacyl-sn-glycerol (ditetradec-7-enoyl, n-C14:1) + ATP -> ADP + H+ + 1,2-ditetradec-7-enoyl-sn-glycerol 3-phosphate  (cytosol)
   Genes: dgkA [ECD_03914]

29. Phosphatidylglycerol synthase (n-C14:1) (PGSA141)
   CDP-1,2-ditetradec-7-enoylglycerol + Glycerol 3-phosphate -> CMP + H+ + Phosphatidylglycerophosphate (ditetradec-7-enoyl, n-C14:1)  (cytosol)
   Genes: pgsA [ECD_01877]

30. Phosphatidylglycerol phosphate phosphatase (n-C14:1) (PGPP141)
   H2O + Phosphatidylglycerophosphate (ditetradec-7-enoyl, n-C14:1) -> Phosphatidylglycerol (ditetradec-7-enoyl, n-C14:1) + Phosphate  (cytosol)
   Genes: pgpB [ECD_01255] or pgpA [ECD_00366]

31. Lysophospholipase L2 (acyltransferase, 2-acyl-glycerophosphoethanolamine, n-C14:1) (LPLIPAL2ATE141)
   2-Acyl-sn-glycero-3-phosphoethanolamine (n-C14:1) + Phosphatidylglycerol (ditetradec-7-enoyl, n-C14:1) -> Acyl phosphatidylglycerol (n-C14:1) + Sn-Glycero-3-phosphoethanolamine  (cytosol)
   Genes: pldB [ECD_03704]

32. Lysophospholipase L2 (acyltransferase, 2-acyl-glycerophosphoglycerol, n-C14:1) (LPLIPAL2ATG141)
   2-Acyl-sn-glycero-3-phosphoglycerol (n-C14:1) + Phosphatidylglycerol (ditetradec-7-enoyl, n-C14:1) -> Acyl phosphatidylglycerol (n-C14:1) + Glycerophosphoglycerol  (cytosol)
   Genes: pldB [ECD_03704]

33. Phosphatidylserine syntase (n-C14:1) (PSSA141)
   CDP-1,2-ditetradec-7-enoylglycerol + L-Serine -> CMP + H+ + Phosphatidylserine (ditetradec-7-enoyl, n-C14:1)  (cytosol)
   Genes: pssA [ECD_02479]

34. Phosphatidylserine decarboxylase (n-C14:1) (PSD141)
   H+ + Phosphatidylserine (ditetradec-7-enoyl, n-C14:1) -> CO2 + Phosphatidylethanolamine (ditetradec-7-enoyl, n-C14:1)  (cytosol)
   Genes: psd [ECD_04030]

35. Acyl-phosphate:glycerol-3-phosphate acyltransferase (C16:0) (APG3PAT160)
   Glycerol 3-phosphate + Hexadecanoyl-phosphate (n-C16:0) -> 1-hexadecanoyl-sn-glycerol 3-phosphate + H+ + Phosphate  (cytosol)
   Genes: ygiH [ECD_02929]

36. 1-hexadecanoyl-sn-glycerol 3-phosphate O-acyltransferase (n-C16:0) (AGPAT160), EC 2.3.1.51
   1-hexadecanoyl-sn-glycerol 3-phosphate + Palmitoyl-ACP (n-C16:0ACP) -> Acyl carrier protein + 1,2-dihexadecanoyl-sn-glycerol 3-phosphate  (cytosol)
   Genes: plsC [ECD_02890]

37. CDP-diacylglycerol synthetase (n-C16:0) (DASYN160), EC 2.7.7.41
   CTP + H+ + 1,2-dihexadecanoyl-sn-glycerol 3-phosphate -> CDP-1,2-dihexadecanoylglycerol + Diphosphate  (cytosol)
   Genes: cdsA [ECD_00173]

38. CDP-Diacylglycerol pyrophostatase (n-C16:0) (CDAPPA160), EC 3.6.1.26
   CDP-1,2-dihexadecanoylglycerol + H2O -> CMP + 2 H+ + 1,2-dihexadecanoyl-sn-glycerol 3-phosphate  (cytosol)
   Genes: cdh [ECD_03803]

39. Phosphatidate phosphatase (n-C16:0) (PAPA160), EC 3.1.3.4
   H2O + 1,2-dihexadecanoyl-sn-glycerol 3-phosphate -> 1,2-Diacyl-sn-glycerol (dihexadecanoyl, n-C16:0) + Phosphate  (cytosol)
   Genes: pgpB [ECD_01255]

40. Diacylglycerol kinase (n-C16:0) (DAGK160), EC 2.7.1.107
   1,2-Diacyl-sn-glycerol (dihexadecanoyl, n-C16:0) + ATP -> ADP + H+ + 1,2-dihexadecanoyl-sn-glycerol 3-phosphate  (cytosol)
   Genes: dgkA [ECD_03914]

41. Phosphatidylglycerol synthase (n-C16:0) (PGSA160), EC 2.7.8.5
   CDP-1,2-dihexadecanoylglycerol + Glycerol 3-phosphate -> CMP + H+ + Phosphatidylglycerophosphate (dihexadecanoyl, n-C16:0)  (cytosol)
   Genes: pgsA [ECD_01877]

42. Phosphatidylglycerol phosphate phosphatase (n-C16:0) (PGPP160), EC 3.1.3.27
   H2O + Phosphatidylglycerophosphate (dihexadecanoyl, n-C16:0) -> Phosphatidylglycerol (dihexadecanoyl, n-C16:0) + Phosphate  (cytosol)
   Genes: pgpA [ECD_00366] or pgpB [ECD_01255]

43. Lysophospholipase L2 (acyltransferase, 2-acyl-glycerophosphoethanolamine, n-C16:0) (LPLIPAL2ATE160)
   2-Acyl-sn-glycero-3-phosphoethanolamine (n-C16:0) + Phosphatidylglycerol (dihexadecanoyl, n-C16:0) -> Acyl phosphatidylglycerol (n-C16:0) + Sn-Glycero-3-phosphoethanolamine  (cytosol)
   Genes: pldB [ECD_03704]

44. Lysophospholipase L2 (acyltransferase, 2-acyl-glycerophosphoglycerol, n-C16:0) (LPLIPAL2ATG160)
   2-Acyl-sn-glycero-3-phosphoglycerol (n-C16:0) + Phosphatidylglycerol (dihexadecanoyl, n-C16:0) -> Acyl phosphatidylglycerol (n-C16:0) + Glycerophosphoglycerol  (cytosol)
   Genes: pldB [ECD_03704]

45. Phosphatidylserine syntase (n-C16:0) (PSSA160), EC 2.7.8.8
   CDP-1,2-dihexadecanoylglycerol + L-Serine -> CMP + H+ + Phosphatidylserine (dihexadecanoyl, n-C16:0)  (cytosol)
   Genes: pssA [ECD_02479]

46. Phosphatidylserine decarboxylase (n-C16:0) (PSD160), EC 4.1.1.65
   H+ + Phosphatidylserine (dihexadecanoyl, n-C16:0) -> CO2 + Phosphatidylethanolamine (dihexadecanoyl, n-C16:0)  (cytosol)
   Genes: psd [ECD_04030]

47. Acyl-phosphate:glycerol-3-phosphate acyltransferase (C16:1) (APG3PAT161)
   Glycerol 3-phosphate + Hexadecanoyl-phosphate (n-C16:1) -> 1-hexadec-9-enoyl-sn-glycerol 3-phosphate + H+ + Phosphate  (cytosol)
   Genes: ygiH [ECD_02929]

48. 1-hexadec-7-enoyl-sn-glycerol 3-phosphate O-acyltransferase (n-C16:1) (AGPAT161), EC 2.3.1.51
   1-hexadec-9-enoyl-sn-glycerol 3-phosphate + Cis-hexadec-9-enoyl-[acyl-carrier protein] (n-C16:1) -> Acyl carrier protein + 1,2-dihexadec-9-enoyl-sn-glycerol 3-phosphate  (cytosol)
   Genes: plsC [ECD_02890]

49. CDP-diacylglycerol synthetase (n-C16:1) (DASYN161), EC 2.7.7.41
   CTP + H+ + 1,2-dihexadec-9-enoyl-sn-glycerol 3-phosphate -> CDP-1,2-dihexadec-9-enoylglycerol + Diphosphate  (cytosol)
   Genes: cdsA [ECD_00173]

50. CDP-Diacylglycerol pyrophostatase (n-C16:1) (CDAPPA161), EC 3.6.1.26
   CDP-1,2-dihexadec-9-enoylglycerol + H2O -> CMP + 2 H+ + 1,2-dihexadec-9-enoyl-sn-glycerol 3-phosphate  (cytosol)
   Genes: cdh [ECD_03803]

51. Phosphatidate phosphatase (n-C16:1) (PAPA161)
   H2O + 1,2-dihexadec-9-enoyl-sn-glycerol 3-phosphate -> 1,2-Diacyl-sn-glycerol (dihexadec-9-enoyl, n-C16:1) + Phosphate  (cytosol)
   Genes: pgpB [ECD_01255]

52. Diacylglycerol kinase (n-C16:1) (DAGK161)
   1,2-Diacyl-sn-glycerol (dihexadec-9-enoyl, n-C16:1) + ATP -> ADP + H+ + 1,2-dihexadec-9-enoyl-sn-glycerol 3-phosphate  (cytosol)
   Genes: dgkA [ECD_03914]

53. Phosphatidylglycerol synthase (n-C16:1) (PGSA161), EC 2.7.8.5
   CDP-1,2-dihexadec-9-enoylglycerol + Glycerol 3-phosphate -> CMP + H+ + Phosphatidylglycerophosphate (dihexadec-9-enoyl, n-C16:1)  (cytosol)
   Genes: pgsA [ECD_01877]

54. Phosphatidylglycerol phosphate phosphatase (n-C16:1) (PGPP161), EC 3.1.3.27
   H2O + Phosphatidylglycerophosphate (dihexadec-9-enoyl, n-C16:1) -> Phosphatidylglycerol (dihexadec-9-enoyl, n-C16:1) + Phosphate  (cytosol)
   Genes: pgpB [ECD_01255] or pgpA [ECD_00366]

55. Cyclopropane fatty acid synthase (Phosphatidylglycerol, n-C16:0) (CFAS160G), EC 2.1.1.79
   2 S-Adenosyl-L-methionine + Phosphatidylglycerol (dihexadec-9-enoyl, n-C16:1) -> 2 S-Adenosyl-L-homocysteine + Cyclopropane phosphatidylglycerol (dihexadec-9,10-cyclo-anoyl, n-C16:0 cyclo) + 2 H+  (cytosol)
   Genes: cfa [ECD_01632]

56. Lysophospholipase L2 (acyltransferase, 2-acyl-glycerophosphoethanolamine, n-C16:1) (LPLIPAL2ATE161)
   2-Acyl-sn-glycero-3-phosphoethanolamine (n-C16:1) + Phosphatidylglycerol (dihexadec-9-enoyl, n-C16:1) -> Acyl phosphatidylglycerol (n-C16:1) + Sn-Glycero-3-phosphoethanolamine  (cytosol)
   Genes: pldB [ECD_03704]

57. Lysophospholipase L2 (acyltransferase, 2-acyl-glycerophosphoglycerol, n-C16:1) (LPLIPAL2ATG161)
   2-Acyl-sn-glycero-3-phosphoglycerol (n-C16:1) + Phosphatidylglycerol (dihexadec-9-enoyl, n-C16:1) -> Acyl phosphatidylglycerol (n-C16:1) + Glycerophosphoglycerol  (cytosol)
   Genes: pldB [ECD_03704]

58. Phosphatidylserine syntase (n-C16:1) (PSSA161), EC 2.7.8.8
   CDP-1,2-dihexadec-9-enoylglycerol + L-Serine -> CMP + H+ + Phosphatidylserine (dihexadec-9-enoyl, n-C16:1)  (cytosol)
   Genes: pssA [ECD_02479]

59. Phosphatidylserine decarboxylase (n-C16:1) (PSD161), EC 4.1.1.65
   H+ + Phosphatidylserine (dihexadec-9-enoyl, n-C16:1) -> CO2 + Phosphatidylethanolamine (dihexadec-9enoyl, n-C16:1)  (cytosol)
   Genes: psd [ECD_04030]

60. Cyclopropane fatty acid synthase (Phosphatidylethanolamine, n-C16:0) (CFAS160E), EC 2.1.1.79
   2 S-Adenosyl-L-methionine + Phosphatidylethanolamine (dihexadec-9enoyl, n-C16:1) -> 2 S-Adenosyl-L-homocysteine + Cyclopropane phosphatidylethanolamine (dihexadec-9,10-cyclo-anoyl, n-C16:0 cyclo) + 2 H+  (cytosol)
   Genes: cfa [ECD_01632]

61. Acyl-phosphate:glycerol-3-phosphate acyltransferase (C18:0) (APG3PAT180)
   Glycerol 3-phosphate + Octadecanoyl-phosphate (n-C18:0) -> 1-octadecanoyl-sn-glycerol 3-phosphate + H+ + Phosphate  (cytosol)
   Genes: ygiH [ECD_02929]

62. 1-octadecanoyl-sn-glycerol 3-phosphate O-acyltransferase (n-C18:0) (AGPAT180), EC 2.3.1.51
   1-octadecanoyl-sn-glycerol 3-phosphate + Octadecanoyl-ACP (n-C18:0ACP) -> Acyl carrier protein + 1,2-dioctadecanoyl-sn-glycerol 3-phosphate  (cytosol)
   Genes: plsC [ECD_02890]

63. CDP-diacylglycerol synthetase (n-C18:0) (DASYN180), EC 2.7.7.41
   CTP + H+ + 1,2-dioctadecanoyl-sn-glycerol 3-phosphate -> CDP-1,2-dioctadecanoylglycerol + Diphosphate  (cytosol)
   Genes: cdsA [ECD_00173]

64. CDP-Diacylglycerol pyrophostatase (n-C18:0) (CDAPPA180), EC 3.6.1.26
   CDP-1,2-dioctadecanoylglycerol + H2O -> CMP + 2 H+ + 1,2-dioctadecanoyl-sn-glycerol 3-phosphate  (cytosol)
   Genes: cdh [ECD_03803]

65. Phosphatidate phosphatase (n-C18:0) (PAPA180)
   H2O + 1,2-dioctadecanoyl-sn-glycerol 3-phosphate -> 1,2-Diacyl-sn-glycerol (dioctadecanoyl, n-C18:0) + Phosphate  (cytosol)
   Genes: pgpB [ECD_01255]

66. Diacylglycerol kinase (n-C18:0) (DAGK180)
   1,2-Diacyl-sn-glycerol (dioctadecanoyl, n-C18:0) + ATP -> ADP + H+ + 1,2-dioctadecanoyl-sn-glycerol 3-phosphate  (cytosol)
   Genes: dgkA [ECD_03914]

67. Phosphatidylglycerol synthase (n-C18:0) (PGSA180), EC 2.7.8.5
   CDP-1,2-dioctadecanoylglycerol + Glycerol 3-phosphate -> CMP + H+ + Phosphatidylglycerophosphate (dioctadecanoyl, n-C18:0)  (cytosol)
   Genes: pgsA [ECD_01877]

68. Phosphatidylglycerol phosphate phosphatase (n-C18:0) (PGPP180), EC 3.1.3.27
   H2O + Phosphatidylglycerophosphate (dioctadecanoyl, n-C18:0) -> Phosphatidylglycerol (dioctadecanoyl, n-C18:0) + Phosphate  (cytosol)
   Genes: pgpA [ECD_00366] or pgpB [ECD_01255]

69. Lysophospholipase L2 (acyltransferase, 2-acyl-glycerophosphoethanolamine, n-C18:0) (LPLIPAL2ATE180)
   2-Acyl-sn-glycero-3-phosphoethanolamine (n-C18:0) + Phosphatidylglycerol (dioctadecanoyl, n-C18:0) -> Acyl phosphatidylglycerol (n-C18:0) + Sn-Glycero-3-phosphoethanolamine  (cytosol)
   Genes: pldB [ECD_03704]

70. Lysophospholipase L2 (acyltransferase, 2-acyl-glycerophosphoglycerol, n-C18:0) (LPLIPAL2ATG180)
   2-Acyl-sn-glycero-3-phosphoglycerol (n-C18:0) + Phosphatidylglycerol (dioctadecanoyl, n-C18:0) -> Acyl phosphatidylglycerol (n-C18:0) + Glycerophosphoglycerol  (cytosol)
   Genes: pldB [ECD_03704]

71. Phosphatidylserine syntase (n-C18:0) (PSSA180), EC 2.7.8.8
   CDP-1,2-dioctadecanoylglycerol + L-Serine -> CMP + H+ + Phosphatidylserine (dioctadecanoyl, n-C18:0)  (cytosol)
   Genes: pssA [ECD_02479]

72. Phosphatidylserine decarboxylase (n-C18:0) (PSD180), EC 4.1.1.65
   H+ + Phosphatidylserine (dioctadecanoyl, n-C18:0) -> CO2 + Phosphatidylethanolamine (dioctadecanoyl, n-C18:0)  (cytosol)
   Genes: psd [ECD_04030]

73. Acyl-phosphate:glycerol-3-phosphate acyltransferase (C18:1) (APG3PAT181)
   Glycerol 3-phosphate + Octadecanoyl-phosphate (n-C18:1) -> 1-octadec-11-enoyl-sn-glycerol 3-phosphate + H+ + Phosphate  (cytosol)
   Genes: ygiH [ECD_02929]

74. 1-octadec-7-enoyl-sn-glycerol 3-phosphate O-acyltransferase (n-C18:1) (AGPAT181), EC 2.3.1.51
   1-octadec-11-enoyl-sn-glycerol 3-phosphate + Cis-octadec-11-enoyl-[acyl-carrier protein] (n-C18:1) -> Acyl carrier protein + 1,2-dioctadec-11-enoyl-sn-glycerol 3-phosphate  (cytosol)
   Genes: plsC [ECD_02890]

75. CDP-diacylglycerol synthetase (n-C18:1) (DASYN181), EC 2.7.7.41
   CTP + H+ + 1,2-dioctadec-11-enoyl-sn-glycerol 3-phosphate -> CDP-1,2-dioctadec-11-enoylglycerol + Diphosphate  (cytosol)
   Genes: cdsA [ECD_00173]

76. CDP-Diacylglycerol pyrophostatase (n-C18:1) (CDAPPA181), EC 3.6.1.26
   CDP-1,2-dioctadec-11-enoylglycerol + H2O -> CMP + 2 H+ + 1,2-dioctadec-11-enoyl-sn-glycerol 3-phosphate  (cytosol)
   Genes: cdh [ECD_03803]

77. Phosphatidate phosphatase (n-C18:1) (PAPA181)
   H2O + 1,2-dioctadec-11-enoyl-sn-glycerol 3-phosphate -> 1,2-Diacyl-sn-glycerol (dioctadec-11-enoyl, n-C18:1) + Phosphate  (cytosol)
   Genes: pgpB [ECD_01255]

78. Diacylglycerol kinase (n-C18:1) (DAGK181)
   1,2-Diacyl-sn-glycerol (dioctadec-11-enoyl, n-C18:1) + ATP -> ADP + H+ + 1,2-dioctadec-11-enoyl-sn-glycerol 3-phosphate  (cytosol)
   Genes: dgkA [ECD_03914]

79. Phosphatidylglycerol synthase (n-C18:1) (PGSA181), EC 2.7.8.5
   CDP-1,2-dioctadec-11-enoylglycerol + Glycerol 3-phosphate -> CMP + H+ + Phosphatidylglycerophosphate (dioctadec-11-enoyl, n-C18:1)  (cytosol)
   Genes: pgsA [ECD_01877]

80. Phosphatidylglycerol phosphate phosphatase (n-C18:1) (PGPP181), EC 3.1.3.27
   H2O + Phosphatidylglycerophosphate (dioctadec-11-enoyl, n-C18:1) -> Phosphatidylglycerol (dioctadec-11-enoyl, n-C18:1) + Phosphate  (cytosol)
   Genes: pgpB [ECD_01255] or pgpA [ECD_00366]

81. Cyclopropane fatty acid synthase (Phosphatidylglycerol, n-C18:0) (CFAS180G), EC 2.1.1.79
   2 S-Adenosyl-L-methionine + Phosphatidylglycerol (dioctadec-11-enoyl, n-C18:1) -> 2 S-Adenosyl-L-homocysteine + Cyclopropane phosphatidylglycerol (dioctadec-11,12-cyclo-anoyl, n-C18:0 cyclo) + 2 H+  (cytosol)
   Genes: cfa [ECD_01632]

82. Lysophospholipase L2 (acyltransferase, 2-acyl-glycerophosphoethanolamine, n-C18:1) (LPLIPAL2ATE181)
   2-Acyl-sn-glycero-3-phosphoethanolamine (n-C18:1) + Phosphatidylglycerol (dioctadec-11-enoyl, n-C18:1) -> Acyl phosphatidylglycerol (n-C18:1) + Sn-Glycero-3-phosphoethanolamine  (cytosol)
   Genes: pldB [ECD_03704]

83. Lysophospholipase L2 (acyltransferase, 2-acyl-glycerophosphoglycerol, n-C18:1) (LPLIPAL2ATG181)
   2-Acyl-sn-glycero-3-phosphoglycerol (n-C18:1) + Phosphatidylglycerol (dioctadec-11-enoyl, n-C18:1) -> Acyl phosphatidylglycerol (n-C18:1) + Glycerophosphoglycerol  (cytosol)
   Genes: pldB [ECD_03704]

84. Phosphatidylserine syntase (n-C18:1) (PSSA181), EC 2.7.8.8
   CDP-1,2-dioctadec-11-enoylglycerol + L-Serine -> CMP + H+ + Phosphatidylserine (dioctadec-11-enoyl, n-C18:1)  (cytosol)
   Genes: pssA [ECD_02479]

85. Phosphatidylserine decarboxylase (n-C18:1) (PSD181), EC 4.1.1.65
   H+ + Phosphatidylserine (dioctadec-11-enoyl, n-C18:1) -> CO2 + Phosphatidylethanolamine (dioctadec-11-enoyl, n-C18:1)  (cytosol)
   Genes: psd [ECD_04030]

86. Cyclopropane fatty acid synthase (Phosphatidylethanolamine, n-C18:0) (CFAS180E), EC 2.1.1.79
   2 S-Adenosyl-L-methionine + Phosphatidylethanolamine (dioctadec-11-enoyl, n-C18:1) -> 2 S-Adenosyl-L-homocysteine + Cyclopropane phosphatidylethanolamine (dioctadec-11,12-cyclo-anoyl, n-C18:0 cyclo) + 2 H+  (cytosol)
   Genes: cfa [ECD_01632]

87. Glycerol-3-phosphate acyltransferase (C12:0) (G3PAT120), EC 2.3.1.15
   Dodecanoyl-ACP (n-C12:0ACP) + Glycerol 3-phosphate -> 1-dodecanoyl-sn-glycerol 3-phosphate + Acyl carrier protein  (cytosol)
   Genes: acpP [ECD_01090] and plsB [ECD_03913]

88. Glycerol-3-phosphate acyltransferase (C14:0) (G3PAT140), EC 2.3.1.15
   Glycerol 3-phosphate + Myristoyl-ACP (n-C14:0ACP) -> 1-tetradecanoyl-sn-glycerol 3-phosphate + Acyl carrier protein  (cytosol)
   Genes: acpP [ECD_01090] and plsB [ECD_03913]

89. Glycerol-3-phosphate acyltransferase (C14:1) (G3PAT141), EC 2.3.1.15
   Glycerol 3-phosphate + Cis-tetradec-7-enoyl-[acyl-carrier protein] (n-C14:1) -> 1-tetradec-7-enoyl-sn-glycerol 3-phosphate + Acyl carrier protein  (cytosol)
   Genes: acpP [ECD_01090] and plsB [ECD_03913]

90. Glycerol-3-phosphate acyltransferase (C16:0) (G3PAT160), EC 2.3.1.15
   Glycerol 3-phosphate + Palmitoyl-ACP (n-C16:0ACP) -> 1-hexadecanoyl-sn-glycerol 3-phosphate + Acyl carrier protein  (cytosol)
   Genes: acpP [ECD_01090] and plsB [ECD_03913]

91. Glycerol-3-phosphate acyltransferase (C16:1) (G3PAT161), EC 2.3.1.15
   Glycerol 3-phosphate + Cis-hexadec-9-enoyl-[acyl-carrier protein] (n-C16:1) -> 1-hexadec-9-enoyl-sn-glycerol 3-phosphate + Acyl carrier protein  (cytosol)
   Genes: acpP [ECD_01090] and plsB [ECD_03913]

92. Glycerol-3-phosphate acyltransferase (C18:0) (G3PAT180), EC 2.3.1.15
   Glycerol 3-phosphate + Octadecanoyl-ACP (n-C18:0ACP) -> 1-octadecanoyl-sn-glycerol 3-phosphate + Acyl carrier protein  (cytosol)
   Genes: acpP [ECD_01090] and plsB [ECD_03913]

93. Glycerol-3-phosphate acyltransferase (C18:1) (G3PAT181), EC 2.3.1.15
   Glycerol 3-phosphate + Cis-octadec-11-enoyl-[acyl-carrier protein] (n-C18:1) -> 1-octadec-11-enoyl-sn-glycerol 3-phosphate + Acyl carrier protein  (cytosol)
   Genes: acpP [ECD_01090] and plsB [ECD_03913]

94. Phosphatidylserine syntase (n-C14:0) (PSSA140)
   CDP-1,2-ditetradecanoylglycerol + L-Serine -> CMP + H+ + Phosphatidylserine (ditetradecanoyl, n-C14:0)  (cytosol)
   Genes: pssA [ECD_02479]

95. Phosphatidylserine decarboxylase (n-C14:0) (PSD140)
   H+ + Phosphatidylserine (ditetradecanoyl, n-C14:0) -> CO2 + Phosphatidylethanolamine (ditetradecanoyl, n-C14:0)  (cytosol)
   Genes: psd [ECD_04030]

96. Lysophospholipase L2 (acyltransferase, 2-acyl-glycerophosphoglycerol, n-C12:0) (LPLIPAL2ATG120)
   2-Acyl-sn-glycero-3-phosphoglycerol (n-C12:0) + Phosphatidylglycerol (didodecanoyl, n-C12:0) -> Acyl phosphatidylglycerol (n-C12:0) + Glycerophosphoglycerol  (cytosol)
   Genes: pldB [ECD_03704]

97. Phosphatidylserine syntase (n-C12:0) (PSSA120), EC 2.7.8.8
   CDP-1,2-didodecanoylglycerol + L-Serine -> CMP + H+ + Phosphatidylserine (didodecanoyl, n-C12:0)  (cytosol)
   Genes: pssA [ECD_02479]

98. Phosphatidylserine decarboxylase (n-C12:0) (PSD120), EC 4.1.1.65
   H+ + Phosphatidylserine (didodecanoyl, n-C12:0) -> CO2 + Phosphatidylethanolamine (didodecanoyl, n-C12:0)  (cytosol)
   Genes: psd [ECD_04030]

99. Acylphosphatase (C12:0) (APH120)
   Dodecanoly-phosphate (n-C12:0) + H2O -> Dodecanoate (n-C12:0) + 2 H+ + Phosphate  (cytosol)
   Genes: yccX [ECD_00972]

100. 2-acyl-glycerophospho-ethanolamine acyltransferase (n-C12:0) (2AGPEAT120)
   2-Acyl-sn-glycero-3-phosphoethanolamine (n-C12:0) + ATP + Dodecanoate (n-C12:0) -> AMP + Phosphatidylethanolamine (didodecanoyl, n-C12:0) + Diphosphate  (cytosol)
   Genes: aas [ECD_02684]

101. 2-acyl-glycerophospho-glycerol acyltransferase (n-C12:0) (2AGPGAT120)
   2-Acyl-sn-glycero-3-phosphoglycerol (n-C12:0) + ATP + Dodecanoate (n-C12:0) -> AMP + Phosphatidylglycerol (didodecanoyl, n-C12:0) + Diphosphate  (cytosol)
   Genes: aas [ECD_02684]

102. Acyl-(acyl carrier protein):phosphate acyltransferase (C14:0) (ACPPAT140)
   H+ + Myristoyl-ACP (n-C14:0ACP) + Phosphate -> Acyl carrier protein + Tetradecanoyl-phosphate (n-C14:0)  (cytosol)
   Genes: acpP [ECD_01090] and plsX [ECD_01086]

103. Acylphosphatase (C14:0) (APH140)
   H2O + Tetradecanoyl-phosphate (n-C14:0) -> 2 H+ + Phosphate + Tetradecanoate (n-C14:0)  (cytosol)
   Genes: yccX [ECD_00972]

104. 2-acyl-glycerophospho-ethanolamine acyltransferase (n-C14:0) (2AGPEAT140)
   2-Acyl-sn-glycero-3-phosphoethanolamine (n-C14:0) + ATP + Tetradecanoate (n-C14:0) -> AMP + Phosphatidylethanolamine (ditetradecanoyl, n-C14:0) + Diphosphate  (cytosol)
   Genes: aas [ECD_02684]

105. 2-acyl-glycerophospho-glycerol acyltransferase (n-C14:0) (2AGPGAT140)
   2-Acyl-sn-glycero-3-phosphoglycerol (n-C14:0) + ATP + Tetradecanoate (n-C14:0) -> AMP + Phosphatidylglycerol (ditetradecanoyl, n-C14:0) + Diphosphate  (cytosol)
   Genes: aas [ECD_02684]

106. Acyl-(acyl carrier protein):phosphate acyltransferase (C14:1) (ACPPAT141)
   H+ + Phosphate + Cis-tetradec-7-enoyl-[acyl-carrier protein] (n-C14:1) -> Acyl carrier protein + Tetradecanoyl-phosphate (n-C14:1)  (cytosol)
   Genes: acpP [ECD_01090] and plsX [ECD_01086]

107. Acylphosphatase (C14:1) (APH141)
   H2O + Tetradecanoyl-phosphate (n-C14:1) -> 2 H+ + Phosphate + Tetradecenoate (n-C14:1)  (cytosol)
   Genes: yccX [ECD_00972]

108. 2-acyl-glycerophospho-ethanolamine acyltransferase (n-C14:1) (2AGPEAT141)
   2-Acyl-sn-glycero-3-phosphoethanolamine (n-C14:1) + ATP + Tetradecenoate (n-C14:1) -> AMP + Phosphatidylethanolamine (ditetradec-7-enoyl, n-C14:1) + Diphosphate  (cytosol)
   Genes: aas [ECD_02684]

109. 2-acyl-glycerophospho-glycerol acyltransferase (n-C14:1) (2AGPGAT141)
   2-Acyl-sn-glycero-3-phosphoglycerol (n-C14:1) + ATP + Tetradecenoate (n-C14:1) -> AMP + Phosphatidylglycerol (ditetradec-7-enoyl, n-C14:1) + Diphosphate  (cytosol)
   Genes: aas [ECD_02684]

110. Acyl-(acyl carrier protein):phosphate acyltransferase (C16:0) (ACPPAT160)
   H+ + Palmitoyl-ACP (n-C16:0ACP) + Phosphate -> Acyl carrier protein + Hexadecanoyl-phosphate (n-C16:0)  (cytosol)
   Genes: acpP [ECD_01090] and plsX [ECD_01086]

111. Acylphosphatase (C16:0) (APH160)
   H2O + Hexadecanoyl-phosphate (n-C16:0) -> 2 H+ + Hexadecanoate (n-C16:0) + Phosphate  (cytosol)
   Genes: yccX [ECD_00972]

112. 2-acyl-glycerophospho-ethanolamine acyltransferase (n-C16:0) (2AGPEAT160), EC 2.3.1.40
   2-Acyl-sn-glycero-3-phosphoethanolamine (n-C16:0) + ATP + Hexadecanoate (n-C16:0) -> AMP + Phosphatidylethanolamine (dihexadecanoyl, n-C16:0) + Diphosphate  (cytosol)
   Genes: aas [ECD_02684]

113. 2-acyl-glycerophospho-glycerol acyltransferase (n-C16:0) (2AGPGAT160)
   2-Acyl-sn-glycero-3-phosphoglycerol (n-C16:0) + ATP + Hexadecanoate (n-C16:0) -> AMP + Phosphatidylglycerol (dihexadecanoyl, n-C16:0) + Diphosphate  (cytosol)
   Genes: aas [ECD_02684]

114. Acyl-(acyl carrier protein):phosphate acyltransferase (C16:1) (ACPPAT161)
   H+ + Cis-hexadec-9-enoyl-[acyl-carrier protein] (n-C16:1) + Phosphate -> Acyl carrier protein + Hexadecanoyl-phosphate (n-C16:1)  (cytosol)
   Genes: acpP [ECD_01090] and plsX [ECD_01086]

115. Acylphosphatase (C16:1) (APH161)
   H2O + Hexadecanoyl-phosphate (n-C16:1) -> 2 H+ + Hexadecenoate (n-C16:1) + Phosphate  (cytosol)
   Genes: yccX [ECD_00972]

116. 2-acyl-glycerophospho-ethanolamine acyltransferase (n-C16:1) (2AGPEAT161)
   2-Acyl-sn-glycero-3-phosphoethanolamine (n-C16:1) + ATP + Hexadecenoate (n-C16:1) -> AMP + Phosphatidylethanolamine (dihexadec-9enoyl, n-C16:1) + Diphosphate  (cytosol)
   Genes: aas [ECD_02684]

117. 2-acyl-glycerophospho-glycerol acyltransferase (n-C16:1) (2AGPGAT161)
   2-Acyl-sn-glycero-3-phosphoglycerol (n-C16:1) + ATP + Hexadecenoate (n-C16:1) -> AMP + Phosphatidylglycerol (dihexadec-9-enoyl, n-C16:1) + Diphosphate  (cytosol)
   Genes: aas [ECD_02684]

118. Acyl-(acyl carrier protein):phosphate acyltransferase (C18:0) (ACPPAT180)
   H+ + Octadecanoyl-ACP (n-C18:0ACP) + Phosphate -> Acyl carrier protein + Octadecanoyl-phosphate (n-C18:0)  (cytosol)
   Genes: acpP [ECD_01090] and plsX [ECD_01086]

119. Acylphosphatase (C18:0) (APH180)
   H2O + Octadecanoyl-phosphate (n-C18:0) -> 2 H+ + Octadecanoate (n-C18:0) + Phosphate  (cytosol)
   Genes: yccX [ECD_00972]

120. 2-acyl-glycerophospho-ethanolamine acyltransferase (n-C18:0) (2AGPEAT180), EC 2.3.1.40
   2-Acyl-sn-glycero-3-phosphoethanolamine (n-C18:0) + ATP + Octadecanoate (n-C18:0) -> AMP + Phosphatidylethanolamine (dioctadecanoyl, n-C18:0) + Diphosphate  (cytosol)
   Genes: aas [ECD_02684]

121. 2-acyl-glycerophospho-glycerol acyltransferase (n-C18:0) (2AGPGAT180)
   2-Acyl-sn-glycero-3-phosphoglycerol (n-C18:0) + ATP + Octadecanoate (n-C18:0) -> AMP + Phosphatidylglycerol (dioctadecanoyl, n-C18:0) + Diphosphate  (cytosol)
   Genes: aas [ECD_02684]

122. Acyl-(acyl carrier protein):phosphate acyltransferase (C18:1) (ACPPAT181)
   H+ + Cis-octadec-11-enoyl-[acyl-carrier protein] (n-C18:1) + Phosphate -> Acyl carrier protein + Octadecanoyl-phosphate (n-C18:1)  (cytosol)
   Genes: acpP [ECD_01090] and plsX [ECD_01086]

123. Acylphosphatase (C18:1) (APH181)
   H2O + Octadecanoyl-phosphate (n-C18:1) -> 2 H+ + Octadecenoate (n-C18:1) + Phosphate  (cytosol)
   Genes: yccX [ECD_00972]

124. 2-acyl-glycerophospho-ethanolamine acyltransferase (n-C18:1) (2AGPEAT181)
   2-Acyl-sn-glycero-3-phosphoethanolamine (n-C18:1) + ATP + Octadecenoate (n-C18:1) -> AMP + Phosphatidylethanolamine (dioctadec-11-enoyl, n-C18:1) + Diphosphate  (cytosol)
   Genes: aas [ECD_02684]